Pathway figure: Scheme indicating differences between human primary neurons and neuroblastoma cells with respect to the production of kynurenine pathway metabolites and their effects in tumor persistence and the immune response
Paper: Characterization of the Kynurenine Pathway in Human Neurons. Gilles J. Guillemin, et al. J Neurosci. 2007 Nov 21;27(47):12884-12892. PMC6673280, Figure 6
Candidate Homo sapiens genes, from OCR of the figure and alias matching: CXCL2, CXCL3, CXCL1, CCL2, CXCL13, CXCL8, CXCL10, CCL3, PPBP, CXCL6, CXCL9, PF4, CXCL14, GDNF, CXCL12, CCR5, CXCL11, CXCL5
